MUC induces inflammasome activation
Role of Uric Acid Metabolism-Related Inflammation in the Pathogenesis of Metabolic Syndrome Components Such as Atherosclerosis and Nonalcoholic Steatohepatitis. Akifumi Kushiyama, et al. Mediators Inflamm. 2016;2016:8603164. PMC5192336, F2

MUC induces inflammasome activation. MUC activates the NF-κB pathway through TLR2/4, thereby increasing the expressions of pro-IL-1β or pro-IL-18. At the same time, MUC induces ROS release from mitochondria. The generated ROS detaches TXNIP from thioredoxin and enables TXNIP to interact with the NLRP3 complex. The binding of TXNIP to NLRP3 activates inflammasomes, leading to the production of mature IL-1β or IL-18. MUC: monosodium urate crystals, TLR: Toll-like receptor, TXNIP: thioredoxin-interacting protein, TXR: thioredoxin, and ROS: reactive oxygen species.

Possible Homo sapiens genes, matched automatically to the figure's text: TXNIP, NLRP3, IL16
